# OPRK1
Type: protein
Organism: Homo sapiens
Identifier: P41145
Protein name: Kappa-type opioid receptor

Curated causal relations that act on it:
- PDYN (Proenkephalin-B) up-regulates the activity of OPRK1 by binding.
  Evidence (PMID 9262330; Cricetulus griseus, CHO cell): We recently cloned a human kappa opioid receptor and stably expressed it in Chinese hamster ovary (CHO) cells. In this study, the effects of activation of the human kappa receptor by agonists on [35S]GTPgammaS binding to CHO cell membranes were examined.. The rank order of potencies of opioid ligands tested in stimulating [35S]GTPgammaS binding was dynorphin A 1-17 > (+/-)-ethylketocyclazocine > beta-funaltrexamine, (-)-U50,488H, tifluadom > nalorphine > pentazocine, nalbuphine > buprenorphine.
- (D-Ala(2)-mephe(4)-gly-ol(5))enkephalin (chemical) up-regulates the activity of OPRK1 by chemical activation.
  Evidence (PMID 9686407; Cricetulus griseus, CHO cell): Accordingly, for the OTDP, the binding affinity and activity of a large number of opiate compounds have been tested at μ-, δ-, and κ-opiate receptors. Binding studies were originally conducted in guinea pig brain membranes, and subsequent studies have been carried out in CHO cells transfected with human receptors. Table 7 shows a biochemical method for determining activity and potency of opioid compounds, stimulation of [35S]GTPγS binding in membranes from cells transfected with human μ, δ, or κ receptors.
- 2-[(dimethylamino)methyl]-1-(3-methoxyphenyl)cyclohexanol (chemical) up-regulates the activity of OPRK1 by chemical activation.
  Evidence (PMID 19282177; Cricetulus longicaudatus, CHO cell): A series of novel high affinity opioid receptor ligands have been made whereby the phenolic-OH group of nalbuphine, naltrexone methiodide, 6-desoxonaltrexone, hydromorphone and naltrindole was replaced by a carboxamido group and the furan ring was opened to the corresponding 4-OH derivatives. These furan ring "open" derivatives display very high affinity for μ and κ receptors and much less affinity for δ.
- Dihydromorphine (chemical) up-regulates the activity of OPRK1 by chemical activation.
  Evidence (PMID 9686407; Cricetulus griseus, CHO cell): Accordingly, for the OTDP, the binding affinity and activity of a large number of opiate compounds have been tested at μ-, δ-, and κ-opiate receptors. Binding studies were originally conducted in guinea pig brain membranes, and subsequent studies have been carried out in CHO cells transfected with human receptors. Table 7 shows a biochemical method for determining activity and potency of opioid compounds, stimulation of [35S]GTPγS binding in membranes from cells transfected with human μ, δ, or κ receptors.
- Dynorphin A (small molecule) up-regulates the activity of OPRK1 by chemical activation.
  Evidence (PMID 31160049; Homo sapiens, HEK-293A cell; Ligand-GPCR dataset): Here we systematically quantified ligand-induced interactions between 148 GPCRs and all 11 unique G alpha subunit C-termini. For each receptor, we probed chimeric G alpha subunit activation via a transforming growth factor-alpha (TGF alpha) shedding response in HEK293 cells lacking endogenous Gq/11- and G12/13- signaling.   We defined positive coupling if any member of the subfamily scored LogRAi ≥ -1 and negative coupling if all of the members scored LogRAi < -1 (Figure 3A-B). ROC analysis gives AUC = 0.78 (Figure S4A) when considering high-confidence known coupling data and suggested a threshold of LogRAi ≥ -1.0 for defining true couplings.   The score associated to this interaction has a LogRAi ≥ -1.0.
  Evidence (PMID 9686407; Cricetulus griseus, CHO cell): Accordingly, for the OTDP, the binding affinity and activity of a large number of opiate compounds have been tested at μ-, δ-, and κ-opiate receptors. Binding studies were originally conducted in guinea pig brain membranes, and subsequent studies have been carried out in CHO cells transfected with human receptors. Table 7 shows a biochemical method for determining activity and potency of opioid compounds, stimulation of [35S]GTPγS binding in membranes from cells transfected with human μ, δ, or κ receptors.
- Dynorphin B (chemical) up-regulates the activity of OPRK1 by chemical activation.
  Evidence (PMID 9686407; Cricetulus griseus, CHO cell): Accordingly, for the OTDP, the binding affinity and activity of a large number of opiate compounds have been tested at μ-, δ-, and κ-opiate receptors. Binding studies were originally conducted in guinea pig brain membranes, and subsequent studies have been carried out in CHO cells transfected with human receptors. Table 7 shows a biochemical method for determining activity and potency of opioid compounds, stimulation of [35S]GTPγS binding in membranes from cells transfected with human μ, δ, or κ receptors.
- Ethylketocyclazocine (chemical) up-regulates the activity of OPRK1 by chemical activation.
  Evidence (PMID 9686407; Cricetulus griseus, CHO cell): Accordingly, for the OTDP, the binding affinity and activity of a large number of opiate compounds have been tested at μ-, δ-, and κ-opiate receptors. Binding studies were originally conducted in guinea pig brain membranes, and subsequent studies have been carried out in CHO cells transfected with human receptors. Table 7 shows a biochemical method for determining activity and potency of opioid compounds, stimulation of [35S]GTPγS binding in membranes from cells transfected with human μ, δ, or κ receptors.
  Evidence (PMID 9262330; Cricetulus griseus, CHO cell): We recently cloned a human kappa opioid receptor and stably expressed it in Chinese hamster ovary (CHO) cells. In this study, the effects of activation of the human kappa receptor by agonists on [35S]GTPgammaS binding to CHO cell membranes were examined.. The rank order of potencies of opioid ligands tested in stimulating [35S]GTPgammaS binding was dynorphin A 1-17 > (+/-)-ethylketocyclazocine > beta-funaltrexamine, (-)-U50,488H, tifluadom > nalorphine > pentazocine, nalbuphine > buprenorphine.
- Matrine (chemical) up-regulates OPRK1 by chemical activation.
  Evidence (Other; Homo sapiens; Selleck)
- Nalorphine (chemical) up-regulates the activity of OPRK1 by chemical activation.
  Evidence (PMID 9262330; Cricetulus griseus, CHO cell): We recently cloned a human kappa opioid receptor and stably expressed it in Chinese hamster ovary (CHO) cells. In this study, the effects of activation of the human kappa receptor by agonists on [35S]GTPgammaS binding to CHO cell membranes were examined.. The rank order of potencies of opioid ligands tested in stimulating [35S]GTPgammaS binding was dynorphin A 1-17 > (+/-)-ethylketocyclazocine > beta-funaltrexamine, (-)-U50,488H, tifluadom > nalorphine > pentazocine, nalbuphine > buprenorphine.
  Evidence (PMID 9686407; Cricetulus griseus, CHO cell): Accordingly, for the OTDP, the binding affinity and activity of a large number of opiate compounds have been tested at μ-, δ-, and κ-opiate receptors. Binding studies were originally conducted in guinea pig brain membranes, and subsequent studies have been carried out in CHO cells transfected with human receptors. Table 7 shows a biochemical method for determining activity and potency of opioid compounds, stimulation of [35S]GTPγS binding in membranes from cells transfected with human μ, δ, or κ receptors.
- Naloxone benzoylhydrazone (chemical) up-regulates the activity of OPRK1 by chemical activation.
  Evidence (PMID 9686407; Cricetulus griseus, CHO cell): Accordingly, for the OTDP, the binding affinity and activity of a large number of opiate compounds have been tested at μ-, δ-, and κ-opiate receptors. Binding studies were originally conducted in guinea pig brain membranes, and subsequent studies have been carried out in CHO cells transfected with human receptors. Table 7 shows a biochemical method for determining activity and potency of opioid compounds, stimulation of [35S]GTPγS binding in membranes from cells transfected with human μ, δ, or κ receptors.
- Normorphine (chemical) up-regulates the activity of OPRK1 by chemical activation.
  Evidence (PMID 9686407; Cricetulus griseus, CHO cell): Accordingly, for the OTDP, the binding affinity and activity of a large number of opiate compounds have been tested at μ-, δ-, and κ-opiate receptors. Binding studies were originally conducted in guinea pig brain membranes, and subsequent studies have been carried out in CHO cells transfected with human receptors. Table 7 shows a biochemical method for determining activity and potency of opioid compounds, stimulation of [35S]GTPγS binding in membranes from cells transfected with human μ, δ, or κ receptors.
- PDYN (Proenkephalin-B) up-regulates the activity of OPRK1 by chemical activation.
  Evidence (PMID 9686407; Cricetulus griseus, CHO cell): Accordingly, for the OTDP, the binding affinity and activity of a large number of opiate compounds have been tested at μ-, δ-, and κ-opiate receptors. Binding studies were originally conducted in guinea pig brain membranes, and subsequent studies have been carried out in CHO cells transfected with human receptors. Table 7 shows a biochemical method for determining activity and potency of opioid compounds, stimulation of [35S]GTPγS binding in membranes from cells transfected with human μ, δ, or κ receptors.
- POMC (Pro-opiomelanocortin) up-regulates the activity of OPRK1 by chemical activation.
  Evidence (PMID 9686407; Cricetulus griseus, CHO cell): Accordingly, for the OTDP, the binding affinity and activity of a large number of opiate compounds have been tested at μ-, δ-, and κ-opiate receptors. Binding studies were originally conducted in guinea pig brain membranes, and subsequent studies have been carried out in CHO cells transfected with human receptors. Table 7 shows a biochemical method for determining activity and potency of opioid compounds, stimulation of [35S]GTPγS binding in membranes from cells transfected with human μ, δ, or κ receptors.
- Tifluadom (chemical) up-regulates the activity of OPRK1 by chemical activation.
  Evidence (PMID 9262330; Cricetulus griseus): We recently cloned a human kappa opioid receptor and stably expressed it in Chinese hamster ovary (CHO) cells. In this study, the effects of activation of the human kappa receptor by agonists on [35S]GTPgammaS binding to CHO cell membranes were examined.. The rank order of potencies of opioid ligands tested in stimulating [35S]GTPgammaS binding was dynorphin A 1-17 > (+/-)-ethylketocyclazocine > beta-funaltrexamine, (-)-U50,488H, tifluadom > nalorphine > pentazocine, nalbuphine > buprenorphine.
- U50488 (chemical) up-regulates the activity of OPRK1 by chemical activation.
  Evidence (PMID 9686407; Cricetulus griseus): Accordingly, for the OTDP, the binding affinity and activity of a large number of opiate compounds have been tested at μ-, δ-, and κ-opiate receptors. Binding studies were originally conducted in guinea pig brain membranes, and subsequent studies have been carried out in CHO cells transfected with human receptors. Table 7 shows a biochemical method for determining activity and potency of opioid compounds, stimulation of [35S]GTPγS binding in membranes from cells transfected with human μ, δ, or κ receptors.
  Evidence (PMID 9262330; Cricetulus griseus): We recently cloned a human kappa opioid receptor and stably expressed it in Chinese hamster ovary (CHO) cells. In this study, the effects of activation of the human kappa receptor by agonists on [35S]GTPgammaS binding to CHO cell membranes were examined.. The rank order of potencies of opioid ligands tested in stimulating [35S]GTPgammaS binding was dynorphin A 1-17 > (+/-)-ethylketocyclazocine > beta-funaltrexamine, (-)-U50,488H, tifluadom > nalorphine > pentazocine, nalbuphine > buprenorphine.
- U69593 (chemical) up-regulates the activity of OPRK1 by chemical activation.
  Evidence (PMID 9686407; Cricetulus griseus): Accordingly, for the OTDP, the binding affinity and activity of a large number of opiate compounds have been tested at μ-, δ-, and κ-opiate receptors. Binding studies were originally conducted in guinea pig brain membranes, and subsequent studies have been carried out in CHO cells transfected with human receptors. Table 7 shows a biochemical method for determining activity and potency of opioid compounds, stimulation of [35S]GTPγS binding in membranes from cells transfected with human μ, δ, or κ receptors.
- bremazocine (chemical) up-regulates the activity of OPRK1 by chemical activation.
  Evidence (PMID 9686407; Cricetulus griseus, CHO cell): Accordingly, for the OTDP, the binding affinity and activity of a large number of opiate compounds have been tested at μ-, δ-, and κ-opiate receptors. Binding studies were originally conducted in guinea pig brain membranes, and subsequent studies have been carried out in CHO cells transfected with human receptors. Table 7 shows a biochemical method for determining activity and potency of opioid compounds, stimulation of [35S]GTPγS binding in membranes from cells transfected with human μ, δ, or κ receptors.
- etorphine (chemical) up-regulates the activity of OPRK1 by chemical activation.
  Evidence (PMID 9686407; Cricetulus griseus, CHO cell): Accordingly, for the OTDP, the binding affinity and activity of a large number of opiate compounds have been tested at μ-, δ-, and κ-opiate receptors. Binding studies were originally conducted in guinea pig brain membranes, and subsequent studies have been carried out in CHO cells transfected with human receptors. Table 7 shows a biochemical method for determining activity and potency of opioid compounds, stimulation of [35S]GTPγS binding in membranes from cells transfected with human μ, δ, or κ receptors.
- fentanyl (chemical) up-regulates the activity of OPRK1 by chemical activation.
  Evidence (PMID 9686407; Cricetulus griseus, CHO cell): Accordingly, for the OTDP, the binding affinity and activity of a large number of opiate compounds have been tested at μ-, δ-, and κ-opiate receptors. Binding studies were originally conducted in guinea pig brain membranes, and subsequent studies have been carried out in CHO cells transfected with human receptors. Table 7 shows a biochemical method for determining activity and potency of opioid compounds, stimulation of [35S]GTPγS binding in membranes from cells transfected with human μ, δ, or κ receptors.
- hydromorphone (chemical) up-regulates the activity of OPRK1 by chemical activation.
  Evidence (PMID 19282177; Cricetulus longicaudatus, CHO cell): A series of novel high affinity opioid receptor ligands have been made whereby the phenolic-OH group of nalbuphine, naltrexone methiodide, 6-desoxonaltrexone, hydromorphone and naltrindole was replaced by a carboxamido group and the furan ring was opened to the corresponding 4-OH derivatives. These furan ring "open" derivatives display very high affinity for μ and κ receptors and much less affinity for δ.
- levomethadone (chemical) up-regulates the activity of OPRK1 by chemical activation.
  Evidence (PMID 9686407; Cricetulus griseus, CHO cell): Accordingly, for the OTDP, the binding affinity and activity of a large number of opiate compounds have been tested at μ-, δ-, and κ-opiate receptors. Binding studies were originally conducted in guinea pig brain membranes, and subsequent studies have been carried out in CHO cells transfected with human receptors. Table 7 shows a biochemical method for determining activity and potency of opioid compounds, stimulation of [35S]GTPγS binding in membranes from cells transfected with human μ, δ, or κ receptors.
- morphine (chemical) up-regulates the activity of OPRK1 by chemical activation.
  Evidence (PMID 9686407; Cricetulus griseus, CHO cell): Accordingly, for the OTDP, the binding affinity and activity of a large number of opiate compounds have been tested at μ-, δ-, and κ-opiate receptors. Binding studies were originally conducted in guinea pig brain membranes, and subsequent studies have been carried out in CHO cells transfected with human receptors. Table 7 shows a biochemical method for determining activity and potency of opioid compounds, stimulation of [35S]GTPγS binding in membranes from cells transfected with human μ, δ, or κ receptors.
- nalbuphine (chemical) up-regulates the activity of OPRK1 by chemical activation.
  Evidence (PMID 9262330; Cricetulus griseus): We recently cloned a human kappa opioid receptor and stably expressed it in Chinese hamster ovary (CHO) cells. In this study, the effects of activation of the human kappa receptor by agonists on [35S]GTPgammaS binding to CHO cell membranes were examined.. The rank order of potencies of opioid ligands tested in stimulating [35S]GTPgammaS binding was dynorphin A 1-17 > (+/-)-ethylketocyclazocine > beta-funaltrexamine, (-)-U50,488H, tifluadom > nalorphine > pentazocine, nalbuphine > buprenorphine.
- pentazocine (chemical) up-regulates the activity of OPRK1 by chemical activation.
  Evidence (PMID 9686407; Cricetulus griseus, CHO cell): Accordingly, for the OTDP, the binding affinity and activity of a large number of opiate compounds have been tested at μ-, δ-, and κ-opiate receptors. Binding studies were originally conducted in guinea pig brain membranes, and subsequent studies have been carried out in CHO cells transfected with human receptors. Table 7 shows a biochemical method for determining activity and potency of opioid compounds, stimulation of [35S]GTPγS binding in membranes from cells transfected with human μ, δ, or κ receptors.
  Evidence (PMID 9262330; Cricetulus griseus, CHO cell): We recently cloned a human kappa opioid receptor and stably expressed it in Chinese hamster ovary (CHO) cells. In this study, the effects of activation of the human kappa receptor by agonists on [35S]GTPgammaS binding to CHO cell membranes were examined.. The rank order of potencies of opioid ligands tested in stimulating [35S]GTPgammaS binding was dynorphin A 1-17 > (+/-)-ethylketocyclazocine > beta-funaltrexamine, (-)-U50,488H, tifluadom > nalorphine > pentazocine, nalbuphine > buprenorphine.
- MECP2 (Methyl-CpG-binding protein 2) increases the expression of OPRK1 by post transcriptional regulation.
  Evidence (PMID 18511691; Mus musculus, hypothalamus): MeCP2 binds to the promoter region of six target genes. ChIP with anti-MeCP2 antibody shows that MeCP2 binds to the promoter regions of activated targets Sst, Oprk1, Gamt, and Gprin1, and repressed targets Mef2c and A2bp1.
- (4R,4aS,7aR,12bS)-3-(cyclopropylmethyl)-4a,9-dihydroxy-6-(phenylmethylene)-1,2,4,5,7a,13-hexahydro-4,12-methanobenzofuro[3,2-e]isoquinoline-7-one (chemical) down-regulates the activity of OPRK1 by chemical inhibition.
  Evidence (PMID 9686407; Cricetulus griseus): Accordingly, for the OTDP, the binding affinity and activity of a large number of opiate compounds have been tested at μ-, δ-, and κ-opiate receptors. Binding studies were originally conducted in guinea pig brain membranes, and subsequent studies have been carried out in CHO cells transfected with human receptors. Table 7 shows a biochemical method for determining activity and potency of opioid compounds, stimulation of [35S]GTPγS binding in membranes from cells transfected with human μ, δ, or κ receptors.
- Diprenorphine (chemical) down-regulates the activity of OPRK1 by chemical inhibition.
  Evidence (PMID 9262330; Cricetulus griseus, CHO cell): We recently cloned a human kappa opioid receptor and stably expressed it in Chinese hamster ovary (CHO) cells. In this study, the effects of activation of the human kappa receptor by agonists on [35S]GTPgammaS binding to CHO cell membranes were examined.. The rank order of potencies of opioid ligands tested in stimulating [35S]GTPgammaS binding was dynorphin A 1-17 > (+/-)-ethylketocyclazocine > beta-funaltrexamine, (-)-U50,488H, tifluadom > nalorphine > pentazocine, nalbuphine > buprenorphine.
  Evidence (PMID 9686407; Cricetulus griseus, CHO cell): Accordingly, for the OTDP, the binding affinity and activity of a large number of opiate compounds have been tested at μ-, δ-, and κ-opiate receptors. Binding studies were originally conducted in guinea pig brain membranes, and subsequent studies have been carried out in CHO cells transfected with human receptors. Table 7 shows a biochemical method for determining activity and potency of opioid compounds, stimulation of [35S]GTPγS binding in membranes from cells transfected with human μ, δ, or κ receptors.
- Nalmefene (chemical) down-regulates the activity of OPRK1 by chemical inhibition.
  Evidence (PMID 9686407; Cricetulus griseus, CHO cell): Accordingly, for the OTDP, the binding affinity and activity of a large number of opiate compounds have been tested at μ-, δ-, and κ-opiate receptors. Binding studies were originally conducted in guinea pig brain membranes, and subsequent studies have been carried out in CHO cells transfected with human receptors. Table 7 shows a biochemical method for determining activity and potency of opioid compounds, stimulation of [35S]GTPγS binding in membranes from cells transfected with human μ, δ, or κ receptors.
- Naltriben (chemical) down-regulates the activity of OPRK1 by chemical inhibition.
  Evidence (PMID 9686407; Cricetulus griseus, CHO cell): Accordingly, for the OTDP, the binding affinity and activity of a large number of opiate compounds have been tested at μ-, δ-, and κ-opiate receptors. Binding studies were originally conducted in guinea pig brain membranes, and subsequent studies have been carried out in CHO cells transfected with human receptors. Table 7 shows a biochemical method for determining activity and potency of opioid compounds, stimulation of [35S]GTPγS binding in membranes from cells transfected with human μ, δ, or κ receptors.
- Naltrindole (chemical) down-regulates the activity of OPRK1 by chemical inhibition.
  Evidence (PMID 9686407; Cricetulus griseus, CHO cell): Accordingly, for the OTDP, the binding affinity and activity of a large number of opiate compounds have been tested at μ-, δ-, and κ-opiate receptors. Binding studies were originally conducted in guinea pig brain membranes, and subsequent studies have been carried out in CHO cells transfected with human receptors. Table 7 shows a biochemical method for determining activity and potency of opioid compounds, stimulation of [35S]GTPγS binding in membranes from cells transfected with human μ, δ, or κ receptors.
- Norbinaltorphimine (chemical) down-regulates the activity of OPRK1 by chemical inhibition.
  Evidence (PMID 9686407; Cricetulus griseus, CHO cell): Accordingly, for the OTDP, the binding affinity and activity of a large number of opiate compounds have been tested at μ-, δ-, and κ-opiate receptors. Binding studies were originally conducted in guinea pig brain membranes, and subsequent studies have been carried out in CHO cells transfected with human receptors. Table 7 shows a biochemical method for determining activity and potency of opioid compounds, stimulation of [35S]GTPγS binding in membranes from cells transfected with human μ, δ, or κ receptors.
- Quadazocine (chemical) down-regulates the activity of OPRK1 by chemical inhibition.
  Evidence (PMID 9686407; Cricetulus griseus, CHO cell): Accordingly, for the OTDP, the binding affinity and activity of a large number of opiate compounds have been tested at μ-, δ-, and κ-opiate receptors. Binding studies were originally conducted in guinea pig brain membranes, and subsequent studies have been carried out in CHO cells transfected with human receptors. Table 7 shows a biochemical method for determining activity and potency of opioid compounds, stimulation of [35S]GTPγS binding in membranes from cells transfected with human μ, δ, or κ receptors.
- alvimopan (chemical) down-regulates the activity of OPRK1 by chemical inhibition.
  Evidence (PMID 18313920; in vitro): A series of N-substituted trans-3,4-dimethyl-4-(3-hydroxyphenyl)piperidines, l opioid receptor antagonists, analogs of alvimopan, were prepared using solid phase methodology. This study led to the identification of a highly selective l opioid receptor antagonist, which interacts selectively with l peripheral receptors.
- beta-Funaltrexamine (chemical) down-regulates the activity of OPRK1 by chemical inhibition.
  Evidence (PMID 9686407; Cricetulus griseus): Accordingly, for the OTDP, the binding affinity and activity of a large number of opiate compounds have been tested at μ-, δ-, and κ-opiate receptors. Binding studies were originally conducted in guinea pig brain membranes, and subsequent studies have been carried out in CHO cells transfected with human receptors. Table 7 shows a biochemical method for determining activity and potency of opioid compounds, stimulation of [35S]GTPγS binding in membranes from cells transfected with human μ, δ, or κ receptors.
- buprenorphine (chemical) down-regulates the activity of OPRK1 by chemical inhibition.
  Evidence (PMID 9686407; Cricetulus griseus, CHO cell): Accordingly, for the OTDP, the binding affinity and activity of a large number of opiate compounds have been tested at μ-, δ-, and κ-opiate receptors. Binding studies were originally conducted in guinea pig brain membranes, and subsequent studies have been carried out in CHO cells transfected with human receptors. Table 7 shows a biochemical method for determining activity and potency of opioid compounds, stimulation of [35S]GTPγS binding in membranes from cells transfected with human μ, δ, or κ receptors.
  Evidence (PMID 9262330; Cricetulus griseus, CHO cell): We recently cloned a human kappa opioid receptor and stably expressed it in Chinese hamster ovary (CHO) cells. In this study, the effects of activation of the human kappa receptor by agonists on [35S]GTPgammaS binding to CHO cell membranes were examined.. The rank order of potencies of opioid ligands tested in stimulating [35S]GTPgammaS binding was dynorphin A 1-17 > (+/-)-ethylketocyclazocine > beta-funaltrexamine, (-)-U50,488H, tifluadom > nalorphine > pentazocine, nalbuphine > buprenorphine.
- methylnaltrexone (chemical) down-regulates the activity of OPRK1 by chemical inhibition.
  Evidence (PMID 19282177; Cricetulus longicaudatus, CHO cell): A series of novel high affinity opioid receptor ligands have been made whereby the phenolic-OH group of nalbuphine, naltrexone methiodide, 6-desoxonaltrexone, hydromorphone and naltrindole was replaced by a carboxamido group and the furan ring was opened to the corresponding 4-OH derivatives. These furan ring "open" derivatives display very high affinity for μ and κ receptors and much less affinity for δ.
- naloxone (chemical) down-regulates the activity of OPRK1 by chemical inhibition.
  Evidence (PMID 9262330; Cricetulus griseus): We recently cloned a human kappa opioid receptor and stably expressed it in Chinese hamster ovary (CHO) cells. In this study, the effects of activation of the human kappa receptor by agonists on [35S]GTPgammaS binding to CHO cell membranes were examined.. The rank order of potencies of opioid ligands tested in stimulating [35S]GTPgammaS binding was dynorphin A 1-17 > (+/-)-ethylketocyclazocine > beta-funaltrexamine, (-)-U50,488H, tifluadom > nalorphine > pentazocine, nalbuphine > buprenorphine.
  Evidence (PMID 9686407; Cricetulus griseus, CHO cell): Accordingly, for the OTDP, the binding affinity and activity of a large number of opiate compounds have been tested at μ-, δ-, and κ-opiate receptors. Binding studies were originally conducted in guinea pig brain membranes, and subsequent studies have been carried out in CHO cells transfected with human receptors. Table 7 shows a biochemical method for determining activity and potency of opioid compounds, stimulation of [35S]GTPγS binding in membranes from cells transfected with human μ, δ, or κ receptors.
- naltrexone (chemical) down-regulates the activity of OPRK1 by chemical inhibition.
  Evidence (PMID 9686407; Cricetulus griseus, CHO cell): Accordingly, for the OTDP, the binding affinity and activity of a large number of opiate compounds have been tested at μ-, δ-, and κ-opiate receptors. Binding studies were originally conducted in guinea pig brain membranes, and subsequent studies have been carried out in CHO cells transfected with human receptors. Table 7 shows a biochemical method for determining activity and potency of opioid compounds, stimulation of [35S]GTPγS binding in membranes from cells transfected with human μ, δ, or κ receptors.